Organism: Homo sapiens
Source: CellChatDB, pathway

Members (5):
- DRD1, DRD2, DRD3, DRD4, DRD5

Category: Dopamine